A compound

[Properties]
  Formula: C18H16O6
  Exact mass: 328.0947
  Mol weight: 328.31

[Reactions]
  7-Hydroxy-2',4',5'-trimethoxyisoflavone <=> this compound (R07736)

[Pathways]
  Isoflavonoid biosynthesis (map00943)
  Biosynthesis of secondary metabolites (map01110)

The compound described above: 9-Demethylmunduserone
KEGG compound C16189

[Cross-references]
  PubChem: 47205497
  ChEBI: 80370
  NIKKAJI: J2.798.751F
